Organism: Homo sapiens
Source: TCDB, family

Members (2):
SLC20A1, SLC20A2

Category: Inorganic Phosphate Transporter (PiT)